Automatic matches of the figure's words to Homo sapiens gene names (unchecked): GFPT1, THRB, OGT, THRA

Caption: Hexosamine biosynthetic pathwayGlucose is converted to UDP-GlcNAc (the sugar nucleotide donor for O-GlcNAcylation) through the hexosamine biosynthetic pathway (HBP). The rate-limiting step of the HBP is catalyzed by the GFAT (glutamine fructose-6-phosphate amidotransferase), which uses glutamine to convert fructose-6-phosphate into glucosamine-6-phosphate. Protein O-GlcNAcylation is catalyzed by O-GlcNAc transferase (OGT) and O-GlcNAcase (OGA) for the addition to and removal from the serine and threonine residues, respectively
Paper: O-GlcNAcylation, a sweet link to the pathology of diseases . Hao Nie, et al. J Zhejiang Univ Sci B. 2019 May;20(5):437-448. PMC6568225, F1
Pathway figure: Hexosamine biosynthetic pathwayGlucose is converted to UDP-GlcNAc (the sugar nucleotide donor for O-GlcNAcylation) through the hexosamine biosynthetic pathway (HBP)
